Ortholog: GPI-anchor transamidase subunit GAA1
KEGG ortholog K05289
Symbol: GAA1

Pathways:
- Glycosylphosphatidylinositol (GPI)-anchor biosynthesis (map00563)
- Metabolic pathways (map01100)

Diseases:
- Inherited glycosylphosphatidylinositol deficiencies (H01489)

Genes in model organisms:
- Homo sapiens (human): GPAA1
- Mus musculus (house mouse): Gpaa1
- Drosophila melanogaster (fruit fly): GAA1
- Caenorhabditis elegans (nematode): gpaa-1
- Saccharomyces cerevisiae (budding yeast): GAA1
- Arabidopsis thaliana (thale cress): AT5G19130
- Rattus norvegicus (rat): Gpaa1
- Danio rerio (zebrafish): gpaa1
- Schizosaccharomyces pombe (fission yeast): gaa1
- Oryza sativa japonica (Japanese rice): 4324399

References:
- Hiroi Y et al. Molecular cloning of human homolog of yeast GAA1 which is required for attachment of glycosylphosphatidylinositols to proteins. FEBS Lett 421:252-8 (1998) PMID:9468317
